Organism: Homo sapiens

Receptors in cell-cell communication lists:
1. [this ligand] (Gap junction alpha-4 protein): listed by NeuronChatDB; Gap junction protein

Ligand: GJA4
Protein name: Gap junction alpha-4 protein